Complex: RB1-E2F1-TFDP1 transcription repressor complex
Organism: Caenorhabditis elegans
Complex Portal accession: CPX-1138
Also called: E2F1-DP1-Rb complex; efl-1/dpl-1/lin-35 complex

Transcriptional repressor complex involved in the regulation of intestinal cell division during postembryonic development. lin-35 negatively regulates the G1-S transition by binding to the E2F1-DP1 transcription factor complex (CPX-965) and blocking the transactivation domain of efl-1. lin-35 dissociates from the complex following hyperphosphorylation by cyclin-dependent kinases.

Gene Ontology: regulation of DNA-templated transcription (GO:0006355); Rb-E2F complex (GO:0035189)

Components:
1. lin-35 (Retinoblastoma-like protein homolog lin-35, UniProt G5EDT1)
2. efl-1 (UniProt G5EF11)
3. dpl-1 (Transcription factor dpl-1, UniProt Q22703)

Evidence: physical interaction evidence used in manual assertion (ECO:0000353); intact:EBI-15014108
References: PMID 11463372